# probable alcohol dehydrogenase (Zn-dependent) (PA2158)

Organism: Pseudomonas aeruginosa PAO1
Location: Cytoplasmic
General function: oxidation-reduction process
Specific function: zinc ion binding, oxidoreductase activity

## Reactions
Secondary-Alcohols + NAD+ => LONG-CHAIN-KETONE + NADH + Hydrogen ion
Primary-Alcohols => Aldehydes
Ethanol + Ubiquinones => Acetaldehyde + Ubiquinols

## Gene Ontology
Function: zinc ion binding; oxidoreductase activity
Process: oxidation-reduction process